6-oxocamphor (cpd24283) in ModelSEED biochemistry

formula C10H14O2, charge 0, mass 166.0; SMILES CC12C(=O)CC(CC1=O)C2(C)C; InChIKey PCEVUTCFZAQRKV-UHFFFAOYSA-N

Synonyms: 1,7,7-trimethylbicyclo[2.2.1]heptane-2,6-dione; 2,6-diketobornane; 2,6-dioxobornane; Bornane-2,6-dione; bornane-2,6-dione

KEGG C20320; MetaCyc CPD-14304; ChEBI 64893

Formed in:
- H+ + (1S)-alpha-campholonate (enol form) => H2O + 6-oxocamphor (rxn23590, EC 3.7.1.-, 3.7.1.18)
Consumed in:
- H2O + 6-oxocamphor <=> H+ + [(1S)-4-Hydroxy-2,2,3-trimethylcyclopent-3-enyl]acetate (rxn39986, EC 3.7.1.18)